MNXR169276: [CysO sulfur-carrier protein]-thiocarboxylate-dependent cysteine synthase

Reaction: [CysO sulfur-carrier protein]-Gly-NH-CH2-C(O)-S-L-Cys + phosphate = O-phospho-L-serine + [CysO sulfur-carrier protein]-C-terminal-Gly-aminoethanethioate
Not balanced or not checked.
Compounds:
- [CysO sulfur-carrier protein]-Gly-NH-CH2-C(O)-S-L-Cys (MNXM1090441; rheaG:12207)
- phosphate (MNXM9; chebi:43474), HO4P, charge -2, SMILES [H]OP(=O)([O-])[O-]
- O-phospho-L-serine (MNXM1094062; chebi:57524), C3H6NO6P, charge -2, SMILES [NH3+][C@@H](COP(=O)([O-])[O-])C(=O)[O-]
- [CysO sulfur-carrier protein]-C-terminal-Gly-aminoethanethioate (MNXM1563512; rheaG:19917)
EC numbers: 2.5.1.113 ([CysO sulfur-carrier protein]-thiocarboxylate-dependent cysteine synthase)

The same reaction in each source database:
- Rhea 48740: [CysO sulfur-carrier protein]-C-terminal-Gly-aminoethanethioate + O-phospho-L-serine + H(+) = [CysO sulfur-carrier protein]-Gly-NH-CH2-C(O)-S-L-Cys + phosphate
